MNXR122338: RXN-8459.c

Reaction: 4-Hydroxycinnamoylmethane (MNXM1363455) + H(+) (MNXM1) + NADPH (MNXM738702) = raspberry ketone (MNXM21486) + NADP(+) (MNXM5)
Mass and charge balanced.
EC numbers: 1.3.1; 1.3.1.-

The same reaction in each source database:
- MetaCyc RXN-8459: 4-hydroxyphenylbutan-2-one + NADP+ <= H+ + 4-hydroxybenzalacetone + NADPH
- ModelSEED rxn24942 (RXN-8459.c): NADPH + H+ + p-Hydroxybenzalacetone = NADP + 4-hydroxyphenylbutan-2-one
